# Neuroendocrine tissues
Organism: Homo sapiens
Source: UniProt tissue, tissue

Members (3):
RTN1, SLC18A1, SLC18A2